Regulator: YY1 (YY1 transcription factor) (part 2 of 2)
Species: Homo sapiens
Database: CollecTRI2
Regulator class: DNA-binding transcription factor
Content: signed links from curated resources and from text mining of abstracts (ExTRI2); counts in brackets are statements of an increase or a decrease

Repressed targets, continued:
- DUSP1: ExTRI2 (0 up, 2 down); PMID 37215986
- EGF: ExTRI2, TFactS, GEREDB, Pavlidis2021 (1 up, 2 down); PMID 9687156
- EIF4E: ExTRI2 (0 up, 3 down); PMID 37693135
- ENTPD1: ExTRI2; PMID 35730568
- EPAS1: ExTRI2, TRRUST, DoRothEA_A (1 up, 3 down); PMID 19483472, 35938691
- FAS: ExTRI2, TRRUST, TFactS, NTNU Curated, DoRothEA_A (0 up, 28 down); PMID 16784892, 17530016, 11418634, 16143308, 32713953, 16103877, 28447715, 28929494 and 4 more
- FASLG: NTNU Curated; PMID 16784892
- FBLN5: ExTRI2; PMID 35619637
- FCGR2B: ExTRI2, TRRUST, NTNU Curated (1 up, 1 down); PMID 15153544, 17130130
- FDCSP: ExTRI2 (0 up, 2 down); PMID 29356241, 30587692
- FDPS: ExTRI2, HTRI, TRRUST, TFactS, DoRothEA_A (0 up, 2 down); PMID 10318878
- FEN1: ExTRI2 (0 up, 5 down); PMID 25885449
- FER: ExTRI2; PMID 31404611
- FGF10: ExTRI2; PMID 26329601
- FGF21: ExTRI2 (1 up, 1 down); PMID 26503783, 25843656
- FOS: ExTRI2, GEREDB, NTNU Curated, Pavlidis2021 (3 up, 11 down); PMID 1508214, 10082538, 7494244, 7565750, 7769693, 8276234, 8423791, 7884879 and 3 more
- FOSL2: ExTRI2; PMID 35361881
- FOXP3: ExTRI2 (0 up, 3 down); PMID 26892542, 32421959
- FUZ: ExTRI2; PMID 30026307
- FZD8: ExTRI2; PMID 37771187
- GAA: NTNU Curated; PMID 11038350
- GAB2: ExTRI2; PMID 12759941
- GACAT1: ExTRI2; PMID 33416153
- GALC: ExTRI2; PMID 15657896
- GAS5: ExTRI2 (2 up, 1 down); PMID 34497757, 30902880
- GDF15: ExTRI2; PMID 26503783
- GFAP: ExTRI2 (1 up, 1 down); PMID 36300569, 37417428
- GH1: GEREDB, NTNU Curated; PMID 8941348
- GRK5: ExTRI2; PMID 16957079
- HAS2: ExTRI2, TRRUST, NTNU Curated (1 up, 3 down); PMID 21795679
- HAVCR1: ExTRI2; PMID 37460623
- HBE1: ExTRI2, TRRUST, NTNU Curated (0 up, 2 down); PMID 9662337, 7882983
- HBG1: ExTRI2, GEREDB; PMID 2734104, 26940952
- HCFC1: ExTRI2, HTRI, TRRUST, NTNU Curated, DoRothEA_A; PMID 8661027, 23000143
- HDAC1: ExTRI2, TRRUST (2 up, 1 down); PMID 11532945, 28489564, 30551877
- HDAC6: ExTRI2; PMID 35425987
- HDC: ExTRI2, NTNU Curated (0 up, 8 down); PMID 16357063
- HDLBP (high density lipoprotein binding protein): TFactS; PMID 11145566
- HEPH: ExTRI2; PMID 28819251
- HGS: ExTRI2, NTNU Curated (1 up, 1 down); PMID 9857059
- HK2: ExTRI2; PMID 32042322
- HLA-DRA: ExTRI2, TRRUST, GEREDB, NTNU Curated (1 up, 3 down); PMID 11533238, 19252299, 23041127, 15499019
- HMGCS1: TFactS; PMID 10318878
- HMGCS2 (3-hydroxy-3-methylglutaryl-CoA synthase 2): ExTRI2, NTNU Curated (0 up, 2 down); PMID 10318878
- HNF4A: ExTRI2; PMID 33080340
- HNRNPL: DoRothEA_A
- HNRNPM: ExTRI2 (0 up, 2 down); PMID 31251827
- HOXA11: ExTRI2; PMID 16963455
- HOXB13 (homeobox B13): ExTRI2, TRRUST, SIGNOR, NTNU Curated (0 up, 9 down); PMID 19013255
- HOXD3: ExTRI2; PMID 32557953
- HOXD4: ExTRI2, GEREDB (0 up, 2 down); PMID 16757478
- HPGD: ExTRI2; PMID 34561789
- ID1: ExTRI2; PMID 12808092
- ID4: ExTRI2; PMID 17640524
- IFFO1: ExTRI2 (0 up, 2 down); PMID 36257380
- IFNB1: ExTRI2, TRRUST, TFactS, CytReg, NTNU Curated, DoRothEA_A (8 up, 21 down); PMID 22065573, 16260628, 16954376, 18225953, 12584314, 22287632, 27368371, 29161701
- IFNG: ExTRI2, TRRUST, CytReg, NTNU Curated (5 up, 14 down); PMID 8756632, 12836278, 9857002, 29358858, 35361881, 18285333, 30428369
- IFT81: ExTRI2; PMID 11130971
- IL10 (interleukin 10): ExTRI2 (0 up, 3 down); PMID 32198816
- IL2 (interleukin 2): ExTRI2; PMID 30428369
- IL3: ExTRI2, NTNU Curated; PMID 10480868
- IRAK1 (interleukin 1 receptor associated kinase 1): DoRothEA_A
- IRF2BPL (interferon regulatory factor 2 binding protein like): ExTRI2, NTNU Curated (0 up, 3 down); PMID 22209758
- ISYNA1: ExTRI2 (0 up, 2 down); PMID 20430007
- ITCH: ExTRI2 (0 up, 2 down); PMID 35658060
- ITGAV: ExTRI2; PMID 35266011
- ITGB1: ExTRI2, NTNU Curated; PMID 16878156, 35266011
- IVL: ExTRI2, TRRUST, GEREDB, NTNU Curated (0 up, 11 down); PMID 8550612, 15586248
- JAK2: ExTRI2, NTNU Curated (0 up, 4 down); PMID 22801367
- KAT6A: DoRothEA_A
- KDM5C (lysine demethylase 5C): ExTRI2; PMID 35425987
- KISS1: ExTRI2, NTNU Curated, Pavlidis2021 (0 up, 3 down); PMID 21672609
- LDLR: ExTRI2, HTRI, TRRUST, TFactS, NTNU Curated, DoRothEA_A (0 up, 6 down); PMID 10318878, 10224053, 36330745
- LEF1: ExTRI2, NTNU Curated (0 up, 3 down); PMID 20525792
- LGALS4: ExTRI2; PMID 24369345
- LINC01089: ExTRI2 (0 up, 4 down); PMID 34561789
- LMNA: ExTRI2 (0 up, 2 down); PMID 31495264
- LORICRIN: GEREDB, NTNU Curated (0 up, 2 down); PMID 15610523
- MAT2A: ExTRI2, NTNU Curated (1 up, 2 down); PMID 21406062
- MCM4: ExTRI2; PMID 29120412
- MELTF: ExTRI2 (0 up, 14 down); PMID 19553391, 12526319, 12759968, 7927871
- METTL16: ExTRI2; PMID 37340443, 37817227
- MICU2: DoRothEA_A
- MIR124-3: ExTRI2; PMID 36210463
- MIR134: ExTRI2; PMID 20622856
- MIR141: ExTRI2 (0 up, 2 down); PMID 30718276
- MIR206: ExTRI2, GEREDB, NTNU Curated (1 up, 6 down); PMID 19721712, 34606648
- MIR361: ExTRI2; PMID 28088786
- MIR372: ExTRI2 (0 up, 2 down); PMID 24991827, 37445863
- MIR4319: ExTRI2; PMID 33164271
- MIR449A: ExTRI2; PMID 31159863
- MIR489: ExTRI2; PMID 27793842
- MIR526B (microRNA 526b): ExTRI2; PMID 31911854
- MIR873: ExTRI2; PMID 32711380
- MIR99A: ExTRI2 (0 up, 3 down); PMID 32199224
- MKLN1: DoRothEA_A
- MMP10: ExTRI2 (0 up, 3 down); PMID 24884523, 29322514
- MMP9: ExTRI2, NTNU Curated (1 up, 2 down); PMID 18940814, 35698293, 36195720
- MRPS10 (mitochondrial ribosomal protein S10): DoRothEA_A
- MRPS18B: DoRothEA_A
- MUC1: ExTRI2, GEREDB, NTNU Curated (3 up, 2 down); PMID 15015602, 12388348
- MUC4: ExTRI2, TRRUST, NTNU Curated, Pavlidis2021 (0 up, 5 down); PMID 23813057
- MYCT1: ExTRI2 (1 up, 5 down); PMID 28485541, 32778238, 29322514
- MYH11: ExTRI2 (0 up, 2 down); PMID 33311559, 11133226
- MYH13 (myosin heavy chain 13): NTNU Curated (0 up, 8 down); PMID 12754214, 15367688, 15567155
- MYH4 (myosin heavy chain 4): TFactS; PMID 17438126
- MYH6: NTNU Curated (0 up, 3 down); PMID 12754214, 15367688, 15567155
- MYO7A: ExTRI2; PMID 21378158
- MYOCD (myocardin): ExTRI2; PMID 33311559
- MZF1: ExTRI2; PMID 32042322
- NCK1 (NCK adaptor protein 1): ExTRI2 (0 up, 2 down); PMID 36505250
- NEAT1: ExTRI2 (3 up, 1 down); PMID 31286366, 32572898
- NFKB2: ExTRI2; PMID 22292011
- NGFR: ExTRI2; PMID 35693944
- NMB: ExTRI2; PMID 26503783
- NODAL: ExTRI2; PMID 22669107
- NOS2: ExTRI2, HTRI, TRRUST, NTNU Curated, DoRothEA_A (0 up, 2 down); PMID 19402223, 20430007
- NPM1: ExTRI2, NTNU Curated (1 up, 4 down); PMID 16170350, 9092633
- NR1H4: ExTRI2, Pavlidis2021 (1 up, 5 down); PMID 23348961, 26292095
- OCLN: ExTRI2, NTNU Curated (2 up, 1 down); PMID 19437620
- PAX7: ExTRI2; PMID 20887952
- PBDC1: DoRothEA_A
- PCYT2: ExTRI2 (3 up, 1 down); PMID 26310456
- PDGFRA: ExTRI2, NTNU Curated (0 up, 8 down); PMID 22322974, 22460709
- PDIA6: TRRUST; PMID 1330541
- PEBP1: ExTRI2 (0 up, 3 down); PMID 28363333, 35205667, 26432660
- PGK1: ExTRI2; PMID 32042322
- PHLDA2: ExTRI2 (0 up, 4 down); PMID 32112983
- PLP1 (proteolipid protein 1): ExTRI2, NTNU Curated, Pavlidis2021 (2 up, 7 down); PMID 11331422, 21973168, 23676464, 24495672
- POSTN: ExTRI2, TRRUST, SIGNOR, NTNU Curated (0 up, 5 down); PMID 21839814, 17540359
- PPARD: ExTRI2, NTNU Curated (0 up, 6 down); PMID 17973082
- PPARG (peroxisome proliferator activated receptor gamma): ExTRI2 (0 up, 5 down); PMID 26159900, 32206061
- PPARGC1A: ExTRI2 (1 up, 2 down); PMID 35704040, 37115478, 8089745, 36963264
- PPP2CA (protein phosphatase 2 catalytic subunit alpha): ExTRI2; PMID 29970878
- PPP2R1A (protein phosphatase 2 scaffold subunit Aalpha): DoRothEA_A
- PRDM2: ExTRI2, HTRI, TRRUST, NTNU Curated, DoRothEA_A (6 up, 1 down); PMID 18488713
- PRKDC: ExTRI2; PMID 29120412
- PRNP: ExTRI2; PMID 19129193
- PSCA: ExTRI2, NTNU Curated (2 up, 4 down); PMID 22536409, 25727947
- PSMD8: DoRothEA_A
- PTEN: ExTRI2, NTNU Curated (3 up, 4 down); PMID 22700976, 32334006, 33323961, 30718276, 30594392
- PTPRA: NTNU Curated (1 up, 1 down); PMID 10787423, 10585862
- PVT1: ExTRI2 (2 up, 1 down); PMID 28972861, 21814516
- RANBP10: DoRothEA_A
- RAVER1: DoRothEA_A
- RB1: ExTRI2, NTNU Curated; PMID 15966902, 17556661
- RGS16: TFactS; PMID 18046543
- RPRD2: DoRothEA_A
- RUNX2: ExTRI2 (0 up, 2 down); PMID 24325869
- SAA1 (serum amyloid A1): NTNU Curated (0 up, 2 down); PMID 8065357
- SENP1: ExTRI2 (3 up, 3 down); PMID 31629407, 34276383, 34545207, 36575317
- SERPINB5: NTNU Curated; PMID 19002874
- SERPINE1: ExTRI2, NTNU Curated (0 up, 2 down); PMID 12808092
- SIRT1: ExTRI2 (0 up, 3 down); PMID 36882816
- SLC1A2: ExTRI2, NTNU Curated (2 up, 22 down); PMID 21852380, 24469401, 32206061, 32893191, 34310962, 25064045, 37832803, 34800614 and 1 more
- SLC1A3: ExTRI2, NTNU Curated (3 up, 8 down); PMID 24469401, 26269591, 32893191, 28812276
- SLC25A4: ExTRI2, NTNU Curated, Pavlidis2021 (0 up, 3 down); PMID 20504995
- SLTM (SAFB like transcription modulator): ExTRI2; PMID 38030594
- SMAD7: ExTRI2, TRRUST; PMID 24369345
- SNAI2: ExTRI2, NTNU Curated (1 up, 1 down); PMID 15326190, 30251328
- SNCA: ExTRI2, NTNU Curated (1 up, 1 down); PMID 24026176
- SNHG12: ExTRI2; PMID 33994849
- SNX27: DoRothEA_A
- SOCS1: ExTRI2; PMID 21795592
- SOCS6: ExTRI2 (0 up, 2 down); PMID 30737371, 32317628
- SOX2: ExTRI2 (2 up, 6 down); PMID 28867247, 35864972, 30038234, 24970812, 29322514
- SOX2-OT: ExTRI2, Pavlidis2021 (0 up, 6 down); PMID 28867247, 33294436
- SPNS1: DoRothEA_A
- SRF (serum response factor): ExTRI2; PMID 12023898
- SRP68: DoRothEA_A
- SRSF5: ExTRI2 (0 up, 2 down); PMID 9857059
- STAR: ExTRI2, TRRUST, TFactS, NTNU Curated (2 up, 6 down); PMID 22253417, 11861536, 17702849, 11145563, 27598153
- STX17: ExTRI2; PMID 34304694
- TAGLN: ExTRI2, NTNU Curated (0 up, 6 down); PMID 12023898, 16314465, 33311559
- TBX21: ExTRI2, TFactS, NTNU Curated (3 up, 4 down); PMID 21272048, 29358858, 34806650
- TCF4: ExTRI2; PMID 17640524
- TCIRG1: ExTRI2; PMID 16878156
- TF: ExTRI2, TRRUST; PMID 8548503
- TFAM: ExTRI2 (0 up, 2 down); PMID 33875574, 36963264
- TGFA: ExTRI2 (0 up, 3 down); PMID 26797516
- TGFB1 (transforming growth factor beta 1): ExTRI2 (1 up, 4 down); PMID 31534017, 14597484, 31084931
- THBS1: ExTRI2, TFactS, NTNU Curated (0 up, 4 down); PMID 15365249
- THY1: ExTRI2; PMID 32396525
- TK1: ExTRI2, NTNU Curated (0 up, 3 down); PMID 17556661
- TLN2: GEREDB; PMID 20457614
- TNFRSF10A: ExTRI2; PMID 34597666
- TNFRSF10B: ExTRI2, TRRUST, TFactS, SIGNOR, DoRothEA_A (1 up, 20 down); PMID 17431117, 17530016, 18778787, 34589486, 34597666, 33966046, 18424742, 26432660 and 2 more
- TNFRSF14: ExTRI2 (0 up, 3 down); PMID 18778787
- TNNI1: ExTRI2; PMID 19013134
- TNNI2 (troponin I2, fast skeletal type): TFactS; PMID 17438126
- TNNI3 (troponin I3, cardiac type): GEREDB, NTNU Curated (0 up, 2 down); PMID 19013134
- TP53: ExTRI2, TRRUST, TFactS, NTNU Curated, Pavlidis2021, DoRothEA_A (20 up, 21 down); PMID 10634504, 8816507, 10787423, 10505791, 18391986, 26876786, 15210108, 21182263 and 13 more
- TPPP: ExTRI2; PMID 31631174
- TTC17 (tetratricopeptide repeat domain 17): DoRothEA_A
- TWIST1: ExTRI2; PMID 28088786
- UBA2: ExTRI2; PMID 33110216
- UBE2V2: ExTRI2; PMID 29120412
- UHRF1: ExTRI2; PMID 25765655
- VDR: ExTRI2; PMID 32316697
- WDR1: ExTRI2; PMID 33164271
- XAF1: ExTRI2 (0 up, 4 down); PMID 30551877
- YTHDC1: ExTRI2; PMID 35974388
- YY1: NTNU Curated; PMID 19712462

Targets with no sign in the literature, given a positive sign by the database's default rules (138):
- KIR3DL1 (killer cell immunoglobulin like receptor, three Ig domains and long cytoplasmic tail 1): ExTRI2, TRRUST; PMID 23328843
- SNRPN (small nuclear ribonucleoprotein polypeptide N): ExTRI2, TRRUST; PMID 16116039, 17067777
- BMP6 (bone morphogenetic protein 6): ExTRI2; PMID 33235311
- PIK3C2B (phosphatidylinositol-4-phosphate 3-kinase catalytic subunit type 2 beta): ExTRI2; PMID 23805300, 27932267
- NFE2L2 (NFE2 like bZIP transcription factor 2): ExTRI2; PMID 36963264
- DNMT1 (DNA methyltransferase 1): ExTRI2; PMID 33323961
- EGR1 (early growth response 1): NTNU Curated; PMID 18446785
- LTB (lymphotoxin beta): ExTRI2, NTNU Curated; PMID 21248773
- HLA-A (major histocompatibility complex, class I, A): ExTRI2, GEREDB, NTNU Curated; PMID 11132148
- NAT1 (N-acetyltransferase 1): HTRI; PMID 12946272
- FIGLA (folliculogenesis specific bHLH transcription factor): ExTRI2; PMID 21123818
- CPEB1 (cytoplasmic polyadenylation element binding protein 1): ExTRI2; PMID 37677983
- TNFRSF4 (TNF receptor superfamily member 4): ExTRI2, NTNU Curated; PMID 17641042
- RPL22 (ribosomal protein L22): ExTRI2; PMID 26185457
- HLA-B (major histocompatibility complex, class I, B): ExTRI2; PMID 11132148
- IL12B (interleukin 12B): ExTRI2; PMID 32421959
- P4HTM (prolyl 4-hydroxylase, transmembrane): ExTRI2; PMID 35886042
- UCHL1 (ubiquitin C-terminal hydrolase L1): ExTRI2, NTNU Curated; PMID 21210816
- CD79B (CD79b molecule): ExTRI2; PMID 15040449
- RACGAP1 (Rac GTPase activating protein 1): ExTRI2; PMID 37595394
- WNT7B (Wnt family member 7B): ExTRI2; PMID 33125912
- YY2 (YY2 transcription factor): ExTRI2; PMID 19026728, 20215434
- SLC7A11 (solute carrier family 7 member 11): ExTRI2; PMID 35246964
- MEIS1 (Meis homeobox 1): ExTRI2; PMID 18410541
- CASP1 (caspase 1): ExTRI2; PMID 36532040
- DNM1 (dynamin 1): GEREDB; PMID 11327704
- BRCA2 (BRCA2 DNA repair associated): ExTRI2; PMID 27535137, 29932276
- EZH2 (enhancer of zeste 2 polycomb repressive complex 2 subunit): ExTRI2; PMID 34065631
- CKM (creatine kinase, M-type): NTNU Curated; PMID 8423791
- SNHG16 (small nucleolar RNA host gene 16): ExTRI2; PMID 31956270
- LRIG2 (leucine rich repeats and immunoglobulin like domains 2): ExTRI2, TRRUST; PMID 22721266
- FMO1 (flavin containing dimethylaniline monoxygenase 1): ExTRI2; PMID 11723251, 12829732
- MT-ATP6 (mitochondrially encoded ATP synthase 6): NTNU Curated; PMID 9840809
- ELOVL6 (ELOVL fatty acid elongase 6): ExTRI2; PMID 34099540
- GYPA (glycophorin A (MNS blood group)): NTNU Curated; PMID 9747880
- SLC22A15 (solute carrier family 22 member 15): ExTRI2; PMID 30715269
- RTCB (RNA 2',3'-cyclic phosphate and 5'-OH ligase): ExTRI2, NTNU Curated; PMID 21977911, 34591784
- QRSL1 (glutaminyl-tRNA amidotransferase subunit QRSL1): ExTRI2; PMID 29356241
- SPNS2 (SPNS lysolipid transporter 2, sphingosine-1-phosphate): ExTRI2; PMID 35614326
- PPARA (peroxisome proliferator activated receptor alpha): ExTRI2; PMID 34099540
- ATP5F1A (ATP synthase F1 subunit alpha): GEREDB; PMID 8882641
- MCL1 (MCL1 apoptosis regulator, BCL2 family member): ExTRI2; PMID 37686541
- ITGA3 (integrin subunit alpha 3): ExTRI2, NTNU Curated; PMID 16878156, 35970081
- GBP1 (guanylate binding protein 1): ExTRI2, TRRUST, NTNU Curated; PMID 22162832
- ELAVL2 (ELAV like RNA binding protein 2): ExTRI2; PMID 35923698, 34868230
- ACR (acrosin): NTNU Curated; PMID 10208876, 11500964
- FCGR3B (Fc gamma receptor IIIb): TRRUST; PMID 15153544
- SAP30 (Sin3A associated protein 30): TRRUST; PMID 12788099
- IGHD (immunoglobulin heavy constant delta): ExTRI2; PMID 23973221, 17287852, 24575094, 29167838
- TBX5 (T-box transcription factor 5): ExTRI2; PMID 28580685
- BCL2 (BCL2 apoptosis regulator): ExTRI2; PMID 37686541
- DUSP4 (dual specificity phosphatase 4): ExTRI2; PMID 34254709
- MYD88 (MYD88 innate immune signal transduction adaptor): ExTRI2; PMID 35692080
- GSTM3 (glutathione S-transferase mu 3): ExTRI2; PMID 11173863, 8616834
- RNU6-1 (RNA, U6 small nuclear 1): NTNU Curated; PMID 16769183
- KDM5B (lysine demethylase 5B): ExTRI2; PMID 35248525
- COX8A (cytochrome c oxidase subunit 8A): ExTRI2; PMID 9752724
- SMN1 (survival of motor neuron 1, telomeric): ExTRI2; PMID 11935338
- KIT (KIT proto-oncogene, receptor tyrosine kinase): ExTRI2; PMID 22570637
- SLC8A1 (solute carrier family 8 member A1): ExTRI2; PMID 26704971
- IL2RA (interleukin 2 receptor subunit alpha): ExTRI2; PMID 25214635
- HBB (hemoglobin subunit beta): ExTRI2; PMID 7501456, 7567458
- SIN3A (SIN3 transcription regulator family member A): ExTRI2; PMID 33232269
- NDN (necdin, MAGE family member): ExTRI2; PMID 23390487
- CNOT1 (CCR4-NOT transcription complex subunit 1): ExTRI2; PMID 33232269
- IRF7 (interferon regulatory factor 7): TRRUST; PMID 22065573
- ZMYND8 (zinc finger MYND-type containing 8): ExTRI2; PMID 28232094
- WDFY4 (WDFY family member 4): TRRUST; PMID 22972472
- LYZ (lysozyme): NTNU Curated; PMID 19002874
- GATA3 (GATA binding protein 3): ExTRI2; PMID 32421959
- GNAS-AS1 (GNAS antisense RNA 1): ExTRI2; PMID 16760423
- CYP3A5 (cytochrome P450 family 3 subfamily A member 5): TRRUST; PMID 22292071
- HDAC3 (histone deacetylase 3): TRRUST; PMID 19279113
- JUN (Jun proto-oncogene, AP-1 transcription factor subunit): ExTRI2; PMID 23208495
- DENND2B (DENN domain containing 2B): ExTRI2, NTNU Curated; PMID 8972856
- OPA1 (OPA1 mitochondrial dynamin like GTPase): ExTRI2; PMID 36963264
- COL1A2 (collagen type I alpha 2 chain): ExTRI2, TRRUST; PMID 8910550
- FAM3C (FAM3 metabolism regulating signaling molecule C): ExTRI2; PMID 30887707
- PINK1 (PTEN induced kinase 1): ExTRI2; PMID 36963264
- CR2 (complement C3d receptor 2): ExTRI2, Pavlidis2021; PMID 17513763, 11907091
- LDHA (lactate dehydrogenase A): ExTRI2; PMID 36569438
- INO80 (INO80 complex ATPase subunit): TRRUST; PMID 17721549
- CRMP1 (collapsin response mediator protein 1): ExTRI2; PMID 36963264
- SYT11 (synaptotagmin 11): ExTRI2, NTNU Curated; PMID 17192956
- GNAS (GNAS complex locus): ExTRI2, TRRUST; PMID 18458536, 17977899, 17067777, 21233130
- FCER2 (Fc epsilon receptor II): ExTRI2; PMID 17513763
- CHRAC1 (chromatin accessibility complex subunit 1): ExTRI2; PMID 34030482
- SOHLH2 (spermatogenesis and oogenesis specific basic helix-loop-helix 2): ExTRI2; PMID 21123818
- PKM (pyruvate kinase M1/2): ExTRI2; PMID 36874012
- KDM6B (lysine demethylase 6B): ExTRI2; PMID 29477140
- ATP2B4 (ATPase plasma membrane Ca2+ transporting 4): ExTRI2; PMID 34093590
- BPTF (bromodomain PHD finger transcription factor): ExTRI2; PMID 33232269
- PECAM1 (platelet and endothelial cell adhesion molecule 1): ExTRI2, NTNU Curated; PMID 8955189
- NLRC5 (NLR family CARD domain containing 5): ExTRI2; PMID 35949331
- CYP2E1 (cytochrome P450 family 2 subfamily E member 1): ExTRI2; PMID 32053237
- ASNS (asparagine synthetase (glutamine-hydrolyzing)): NTNU Curated; PMID 23382816
- FKBP1B (FKBP prolyl isomerase 1B): ExTRI2; PMID 30056853
- PTCRA (pre T cell antigen receptor alpha): ExTRI2; PMID 10330446
- HOXC8 (homeobox C8): ExTRI2; PMID 17107999
- HTRA2 (HtrA serine peptidase 2): ExTRI2; PMID 26784188
- NOS3 (nitric oxide synthase 3): ExTRI2; PMID 12270858
- BDKRB1 (bradykinin receptor B1): ExTRI2, TRRUST, NTNU Curated; PMID 15705059
- HTT (huntingtin): ExTRI2, NTNU Curated; PMID 22399227
- ITGA7 (integrin subunit alpha 7): ExTRI2; PMID 35970081
- COX6A1 (cytochrome c oxidase subunit 6A1): ExTRI2, TRRUST; PMID 10773445
- MFN2 (mitofusin 2): ExTRI2; PMID 36963264
- SLC6A1 (solute carrier family 6 member 1): ExTRI2, NTNU Curated; PMID 20237276
- MBTPS2 (membrane bound transcription factor peptidase, site 2): ExTRI2; PMID 16377127
- HSD17B12 (hydroxysteroid 17-beta dehydrogenase 12): ExTRI2; PMID 33118286
- SLAMF7 (SLAM family member 7): ExTRI2, NTNU Curated, Pavlidis2021; PMID 23318224
- NAGA (alpha-N-acetylgalactosaminidase): ExTRI2; PMID 33931730
- IL33R (interleukin 33 receptor): ExTRI2; PMID 33594087
- LRRC1 (leucine rich repeat containing 1): ExTRI2; PMID 34898474
- TDO2 (tryptophan 2,3-dioxygenase): ExTRI2, TRRUST, TFactS; PMID 10580097, 10779947
- CDKN2B (cyclin dependent kinase inhibitor 2B): ExTRI2; PMID 12808092, 23208495
- SCD (stearoyl-CoA desaturase): ExTRI2; PMID 34099540
- AANAT (aralkylamine N-acetyltransferase): ExTRI2; PMID 30715269
- ITGA6 (integrin subunit alpha 6): ExTRI2; PMID 32806777
- ADCYAP1R1 (ADCYAP receptor type I): ExTRI2; PMID 35593471
- MIR1246 (microRNA 1246): ExTRI2; PMID 32064170
- YDJC (YdjC chitooligosaccharide deacetylase homolog): ExTRI2; PMID 34279042
- DNMT3L (DNA methyltransferase 3 like): ExTRI2; PMID 35425987
- ADCYAP1 (adenylate cyclase activating polypeptide 1): ExTRI2; PMID 35593471
- LHX8 (LIM homeobox 8): ExTRI2; PMID 21123818
- MITF (melanocyte inducing transcription factor): ExTRI2; PMID 30951662
- TNFRSF8 (TNF receptor superfamily member 8): ExTRI2, NTNU Curated; PMID 17973241
- DEK (DEK proto-oncogene): ExTRI2, TRRUST, NTNU Curated, DoRothEA_A; PMID 12483538
- LSS (lanosterol synthase): ExTRI2, HTRI, TRRUST, NTNU Curated, DoRothEA_A; PMID 17925399
- PSRC1 (proline and serine rich coiled-coil 1): ExTRI2; PMID 32620998
- DNAJB6 (DnaJ heat shock protein family (Hsp40) member B6): ExTRI2; PMID 37662379
- SOX8 (SRY-box transcription factor 8): ExTRI2; PMID 37345883
- FCGRT (Fc gamma receptor and transporter): ExTRI2; PMID 26252948
- FGL1 (fibrinogen like 1): ExTRI2; PMID 36268014
- LCN2 (lipocalin 2): ExTRI2; PMID 37633968
- OOSP1 (oocyte secreted protein 1): ExTRI2; PMID 21123818
- FMO3 (flavin containing dimethylaniline monoxygenase 3): ExTRI2, TRRUST; PMID 17786630, 18305374
- IGF2BP1 (insulin like growth factor 2 mRNA binding protein 1): ExTRI2; PMID 32990800
- AICDA (activation induced cytidine deaminase): ExTRI2; PMID 29080214, 22290437
